Organism: Corynebacterium urealyticum (strain ATCC 43042 / DSM 7109)

Sub-pathway: menaquinol from 1,4-dihydroxy-2-naphthoate
Step 2 of 2: Demethylmenaquinone methyltransferase, gene menG (cu0263), UniProt B1VEN4, EC 2.1.1.163
  a 2-demethylmenaquinol + S-adenosyl-L-methionine = a menaquinol + S-adenosyl-L-homocysteine + H(+) [RHEA:42640]
  Function: Methyltransferase required for the conversion of demethylmenaquinol (DMKH2) to menaquinol (MKH2).
  Evidence for the pathway: by sequence model

Pathway: menaquinone biosynthesis (quinol/quinone metabolism) in Corynebacterium urealyticum (strain ATCC 43042 / DSM 7109).
